KIR2DS1: pathway-derived functional interactions
Reactome functional interaction network. Organism: Homo sapiens.

- KIR2DS1 is functionally linked, without direction, to [same complex, shared input] B2M, HLA-C.
- KIR2DS1 is functionally linked, without direction, to [same complex] TYROBP.